MNXR200498: reaction in the MetaNetX namespace

Reaction: (E)-cinnamaldehyde + 2 ferricyanide + H2O = (E)-cinnamate + 3 H(+) + 2 ferrocyanide
Mass and charge balanced.
EC numbers: 1.2.98

The same reaction in each source database:
- MetaCyc RXN-24042: cinnamaldehyde + 2 ferricyanide + H2O => trans-cinnamate + 2 ferrocyanide + 3 H+
